Organism: Homo sapiens
Category: Metabolite Pathway / Metabolic

Summary:
Abacavir is a drug that is not metabolized by the human body as determined by current research and biotransformer analysis. Abacavir passes through the liver and is then excreted from the body mainly through the kidney.

Proteins:
Solute carrier organic anion transporter family member 1B1 (SLCO1B1, Q9Y6L6)

Compounds and other labels in the diagram:
Abacavir; Liver

References:
PMID 29126136, PMID 10358072, PMID 10601278, PMID 10644574

Pathway: Abacavir Drug Metabolism (SMP0130883, PW132551)